A biochemical reaction

[Equation]
Acetaldehyde + NADP+ + H2O <=> Acetate + NADPH + H+

[Compounds]
H2O (C00001, H2O)
NADPH (C00005, C21H30N7O17P3)
NADP+ (C00006, C21H29N7O17P3)
Acetate (C00033, C2H4O2)
H+ (C00080, H)
Acetaldehyde (C00084, C2H4O)

[Substrate-product pairs]
NADPH / NADP+ (RC00001)
Acetate / Acetaldehyde (RC00047)

[Pathways]
Glycolysis / Gluconeogenesis (map00010)
Pyruvate metabolism (map00620)
Metabolic pathways (map01100)
Biosynthesis of secondary metabolites (map01110)
Microbial metabolism in diverse environments (map01120)

The reaction described above: Acetaldehyde:NADP+ oxidoreductase
KEGG reaction R00711

[Enzymes]
aldehyde dehydrogenase (NADP+) (EC 1.2.1.4)
aldehyde dehydrogenase [NAD(P)+] (EC 1.2.1.5)
(EC 1.2.1.-)

[Orthologs]
aldehyde dehydrogenase (NAD(P)+) (ALDH3, K00129): human ALDH3A1, ALDH1A3, ALDH3B1, ALDH3B2
aldehyde dehydrogenase (aldB, K00138): E. coli aldB

[Comment]
NAD+ (ec 1.2.1.5, see R00710)

[Cross-references]
RHEA: 25301
